MNXR202149: reaction in the MetaNetX namespace

Reaction: 4 5'-deoxyadenosine + 2 A + glycerol dibiphytanyl glycerol tetraether + 4 L-methionine = 2 AH2 + 4 S-adenosyl-L-methionine + 2 archaeol
Not balanced or not checked.

The same reaction in each source database:
- Rhea 74683: 2 archaeol + 2 AH2 + 4 S-adenosyl-L-methionine = glycerol dibiphytanyl glycerol tetraether + 4 5'-deoxyadenosine + 4 L-methionine + 2 A + 4 H(+)
